Cdkn1c (MGI:MGI:104564)
Organism: Mus musculus
Type: Gene Ontology causal activity model

Annotated activities:
- Cdkn1c acts causally upstream of or within multicellular organism growth [PMID 19276117]
- Cdkn1c acts causally upstream of or within genomic imprinting [PMID 19276117]
- Cdkn1c acts causally upstream of or within myeloid cell differentiation [PMID 15889154]
- Cdkn1c acts causally upstream of or within adrenal gland development [PMID 19276117]
- Cdkn1c acts causally upstream of or within kidney development (occurs in renal papilla) [PMID 19276117]
- Cdkn1c acts causally upstream of or within camera-type eye development [PMID 19276117]
- Cdkn1c acts causally upstream of or within skeletal system development [PMID 19276117]
- Cdkn1c acts causally upstream of or within placenta development [PMID 21729874]
- Cdkn1c acts causally upstream of or within digestive system development [PMID 19276117]
- Cdkn1c acts causally upstream of or within neuron maturation (occurs in midbrain; results in maturation of dopaminergic neuron) [PMID 14671317]
- Cdkn1c acts causally upstream of or within negative regulation of transcription by RNA polymerase II [PMID 14671317]
- Cdkn1c acts causally upstream of or within embryonic placenta morphogenesis [PMID 19276117]
- Cdkn1c acts causally upstream of or within regulation of lens fiber cell differentiation [PMID 9784491]
- Cdkn1c acts causally upstream of or within uterus development [PMID 19276117]
- Cdkn1c acts causally upstream of or within regulation of exit from mitosis [PMID 9784491]
- Cdkn1c has protein binding; input Nr4a2 [PMID 14671317]
Other statements:
- Cdkn1c (located in nucleus (part of glomerular tuft; part of podocyte)) [PMID 11737597]
- Cdkn1c (located in nucleus (part of metanephros; part of podocyte)) [PMID 11737597]
- Cdkn1c (located in nucleus (part of podocyte; part of renal cortex)) [PMID 11737597]
- Cdkn1c (located in nucleus) [PMID 19228596]